putative citryl serine decarboxylase
KEGG ortholog K28705
Symbol: acsE, pvsE
EC: 4.1.1.-

## Reactions catalysed
  O-Citrylserine <=> N-Citryl-ethanolamine + CO2 (R13577)

## Pathways
  Biosynthesis of various siderophores (map00975)
  Metabolic pathways (map01100)
  Biosynthesis of secondary metabolites (map01110)

## Modules
  Achromobactin biosynthesis, serine + citrate => achromobactin (M01058)
  Vibrioferrin biosynthesis, serine + citrate => vibrioferrin (M01059)

## Cross-references
  COG: COG0019

## References
  Berti AD and Thomas MG. Analysis of achromobactin biosynthesis by Pseudomonas syringae pv. syringae  B728a. J Bacteriol 191:4594-604 (2009) doi:10.1128/JB.00457-09
